ITGA9-ITGB1-VCAM1 complex
Homo sapiens, CORUM

Synonyms: integrin complex
Functions: cell adhesion; cell migration; neutrophil extravasation
Purification: affinity chromatography technology
Reference: PMID 10209034

Subunits (3):
- ITGA9 (integrin subunit alpha 9): Integrin alpha-9
- ITGB1 (integrin subunit beta 1): Integrin beta-1
- VCAM1 (vascular cell adhesion molecule 1): Vascular cell adhesion protein 1
